hsa-miR-3924
Homo sapiens, miRTarBase

Content: experimentally tested microRNA to target interactions; genes are those of the organism named

Weak evidence from HITS-CLIP, PMID 19536157 (3):
ARPC4 RLN1 TK1

Weak evidence from HITS-CLIP, PMID 21572407 (12):
KLHL23, SLC25A12, ARHGEF11, TMEM178B, MTF1, TIGD5, XKR6, PRRC2C, ADAMTS9, SLITRK4, AHCYL2, HACE1

Weak evidence from HITS-CLIP, PMID 23313552 (6):
ADM, DYNC1I2, FYN, L1CAM, ZBTB41, ZNF529

Weak evidence from HITS-CLIP, PMID 23824327 (5):
- TLL1 (tolloid like 1)
- GCK (glucokinase)
- ZDHHC5 (zDHHC palmitoyltransferase 5)
- BEX4 (brain expressed X-linked 4)
- CLEC14A (C-type lectin domain containing 14A)

Weak evidence from HITS-CLIP, PMID 27418678 (1):
- TBCK (TBC1 domain containing kinase)

Weak evidence from PAR-CLIP, HITS-CLIP, PMID 21572407 (18):
- ADH1B (alcohol dehydrogenase 1B (class I), beta polypeptide)
- AMER1 (APC membrane recruitment protein 1)
- ARHGAP42 (Rho GTPase activating protein 42)
- ATP7A (ATPase copper transporting alpha)
- CHORDC1 (cysteine and histidine rich domain containing 1)
- DDX6 (DEAD-box helicase 6)
- EPHA1 (EPH receptor A1)
- GABRG1 (gamma-aminobutyric acid type A receptor subunit gamma1)
- HMGB2 (high mobility group box 2)
- LRRC31 (leucine rich repeat containing 31)
- OSBPL9 (oxysterol binding protein like 9)
- PCDH10 (protocadherin 10)
- PRR23A (proline rich 23A)
- RBM23 (RNA binding motif protein 23)
- RRAGC (Ras related GTP binding C)
- UBR3 (ubiquitin protein ligase E3 component n-recognin 3)
- ZBTB18 (zinc finger and BTB domain containing 18)
- ZNF562 (zinc finger protein 562)

Weak evidence from PAR-CLIP, PMID 20371350 (16):
KIAA0408 ZNF468 DEK KCNC4 CBX6 RPS14 RPS15A FLVCR1 FAM229B SCML2 ZNF460 PHIP APOOL TRIM13 DCAF8 SEPHS1

Weak evidence from PAR-CLIP, PMID 21572407 (42):
ABI2, APP, AR, BCORL1, C15orf40, CERCAM, CHMP2B, CMIP, CNNM2, DGKH, DYRK2, EDA2R, ENTPD5, FAR2, FBXO28, FREM2, GTF2B, GXYLT2, HSPA13, IL7R, LHFPL2, MBNL2, MED4, MGAT4C, MKLN1,
NEDD4L, NETO2, NFIA, OPCML, OPN5, PLP1, PMAIP1, PPP1R1A, PTPRD, RBBP7, RORA, RSL24D1, SMIM13, SPPL3, TMEM106C, TRAF5, UBE2D2

Weak evidence from PAR-CLIP, PMID 22012620 (3):
ABCC4 AMOTL1 PIGN

Weak evidence from PAR-CLIP, PMID 22100165 (6):
- CCDC74B (coiled-coil domain containing 74B)
- HINT1 (histidine triad nucleotide binding protein 1)
- UBE2K (ubiquitin conjugating enzyme E2 K)
- CCDC74A (coiled-coil domain containing 74A)
- GNA13 (G protein subunit alpha 13)
- THUMPD3 (THUMP domain 3 tRNA guanosine methyltransferase)

Weak evidence from PAR-CLIP, PMID 22291592 (1):
PLEKHA8

Weak evidence from PAR-CLIP, PMID 23446348 (115):
AMMECR1, ASB11, BACH1, BMP2, CA12, CALHM5, CALML4, CCDC38, CD226, CHAF1B, CLEC2D, CREB1, CREBZF, CRIM1, CSMD1, CSRNP3, CTLA4, CYGB, CYP4F11, DCLRE1C, DMAC2L, DOCK4, DOCK7, DUSP7, E2F8,
EFCAB11, ELF2, ENTHD1, FOXL1, FZD5, GRID2, GRIN2B, GTPBP2, HHIP, HIC2, HMGXB4, HNRNPC, HNRNPU, HS2ST1, IFTAP, IKZF4, ITGA1, ITPRIPL2, KANSL1L, KCNJ3, KCNK1, KPNA4, LARP1, LHFPL5, MAP3K12,
MBNL3, MLLT3, MMP16, MON1B, MSI2, MYADM, NAA25, NCAM2, NELL2, NFIB, NFIC, NHSL3, NRF1, NUFIP2, OTX1, PAPSS2, PGBD4, PIK3R1, PLEKHA3, PLXDC2, POPDC1, PPP4R2, PRKCD, PROX1, RAB5B,
RABGAP1, RAI1, RBM22, RC3H1, RIC8B, SEC23IP, SENP1, SERTM1, SLC24A2, SLC35E3, SLC8A1, SOX5, SPSB1, SRP72, STARD8, SV2B, TACR3, TBCEL, TENT4B, TET2, TMEM106B, TMEM132B, TRIM35, TSC22D3, TSNARE1,
TSPAN2, USF3, VEGFA, VENTX, WDR72, WNT5A, YAF2, ZBED3, ZIC5, ZNF333, ZNF512B, ZNF551, ZNF608, ZNF644, ZNF85

Weak evidence from PAR-CLIP, PMID 23592263 (8):
ANKH BTBD3 C5orf24 DDX4 IL6ST KPNA2 MDM4 TRPV2

Weak evidence from PAR-CLIP, PMID 24398324 (3):
- SYPL1 (synaptophysin like 1)
- MFSD8 (major facilitator superfamily domain containing 8)
- ZBTB34 (zinc finger and BTB domain containing 34)

Weak evidence from PAR-CLIP, PMID 26701625 (2):
- SESN1 (sestrin 1)
- SGMS1 (sphingomyelin synthase 1)
